miR-708-5p targets oncogenic prostaglandin E2 production to suppress a pro-tumorigenic phenotype in lung cancer cells
miR-708-5p targets oncogenic prostaglandin E2 production to suppress a pro-tumorigenic phenotype in lung cancer cells. Nicholas J. Monteleone, et al. Oncotarget. 2020 Jun 30;11(26):2464-2483. PMC7335672, F9

Illustration of miR-708’s relationship to the AA signaling pathway. Blue lettering indicates short-lived intermediates and mature signaling molecules within the AA pathway. Red lettering illustrates a negative correlation between miR-708 and AA-related gene’s mRNA expression in LUSC patients. Green lettering illustrates a positive correlation between miR-708 and AA-related gene’s mRNA expression in LUSC patient. Black lettering illustrates no significant correlation. Solid black lines indicate metabolic steps, while dotted black lines indicate eicosanoid signaling to respective receptors. (**) Represents predicted miR-708 targets from microRNA. org and miRTarBase.

Candidate Homo sapiens genes, from OCR of the figure and alias matching: MIR708, MT-CO1, LTA, TBXAS1, PTGIS, PTGDS, LTA4H, LTC4S, LTB, PTGIR, PTGDR, LTB4R2, CYSLTR2
Candidate Mus musculus genes, from OCR of the figure and alias matching: Mir708, Lta, Tbxas1, Ptgis, Ptgds, Lta4h, Ltc4s, Ltb, Ptgdr, Ltb4r1, Ltb4r2, Cysltr2
